megf10 (ZFIN:ZDB-GENE-080506-1)
Organism: Danio rerio
Type: Gene Ontology causal activity model

Annotated activities:
- megf10 acts causally upstream of or within myofibril assembly [PMID 22371254]